Intestinal barrier, disruption leads to Celiac disease
Key event relationship 3335, AOP-Wiki
Upstream event: Intestinal barrier, disruption
Downstream event: Celiac disease

Taxa (evidence): human (high)
Life stages: All life stages (high)
Sex: Unspecific (high)

Part of:
- Gluten-driven immune activation leading to celiac disease in genetically predisposed individuals (AOP 524)

Description:
Inflammation in the upper gastrointestinal tract is a hallmark of celiac disease (CD). This inflammation is characterized by a massive infiltration of lymphocytes in both the lamina propria and the epithelial layer of the small intestine (Sollid & Jabri, 2013; Abadie & Jabri, 2014). The density of antigen-presenting cells (APCs), including dendritic cells and macrophages, is significantly increased in the intestinal mucosa of CD patients, facilitating the activation of gluten-specific T cells (Di Niro et al., 2012; Jabri & Sollid, 2009).
T cells specific for gluten peptides are readily detectable in the lamina propria. Upon activation, these T cells produce pro-inflammatory cytokines such as interferon-gamma (IFN-γ), which perpetuate the inflammatory response (Sollid & Jabri, 2013). In addition, B and plasma cells are abundant in the lamina propria and secrete autoantibodies targeting tissue transglutaminase 2 (TG2) and deamidated gluten peptides, which are hallmark features of CD pathogenesis (Di Niro et al., 2012; Schumann et al., 2012).
IL-15, a pro-inflammatory cytokine, is overexpressed in the intestinal epithelium of CD patients, contributing to the activation of intraepithelial lymphocytes (IELs). These IELs acquire cytolytic properties, leading to the destruction of enterocytes and disruption of the epithelial barrier (Abadie & Jabri, 2014; McNab et al., 2015). This process culminates in villous atrophy, characterized by flattening of the intestinal villi, loss of barrier function, and reduced intestinal absorptive surface area (Abadie & Jabri, 2014; Schumann et al., 2012). The resulting epithelial damage contributes to common symptoms such as diarrhea, abdominal pain, malabsorption, failure to thrive in children, and fatigue (Leonard et al., 2017).
The withdrawal of gluten from the diet typically results in the resolution of symptoms and normalization of intestinal morphology. Upon reintroduction of gluten, patients quickly experience a resurgence of symptoms and intestinal damage (Leonard et al., 2017; Sollid & Jabri, 2013). Currently, a lifelong gluten-free diet (GFD) remains the only effective treatment for CD (Leonard et al., 2017; Fasano et al., 2012).

Evidence collection:
Evidence was collected through a combination of literature searches and expert consultations. Experts contributed by reviewing drafted material asynchronously and participating in online discussions to refine the evidence base. Additionally, they provided key articles relevant to the topic, which served as a foundation for further literature searches in Scopus, PubMed, and Google Scholar. Keywords were tailored to each key event (KE) and key event relationship (KER) to ensure comprehensive coverage of relevant studies. The collected literature was systematically categorized in an Excel spreadsheet based on its relevance to specific KEs and KERs within the AOP. This approach facilitated the organization of data supporting different aspects of the pathway.

Biological plausibility:
The biological plausibility of this KER is well established. Dr. Willem-Karel Dicke first demonstrated in the 1940s that the consumption of gluten is the primary trigger for the symptoms of celiac disease (CD). Gluten ingestion induces inflammation in the small intestine, characterized by lymphocyte infiltration, villous atrophy, and loss of epithelial barrier integrity, all of which are hallmark features of the disease (Sollid & Jabri, 2013; Abadie & Jabri, 2014). The disruption of the intestinal barrier allows gluten peptides to interact with the immune system, triggering an autoimmune response involving T cells and the production of antibodies against tissue transglutaminase (TG2) and gluten peptides (Di Niro et al., 2012; Leonard et al., 2017).
Moreover, IL-15 overexpression in the intestinal epithelium contributes to the activation of cytotoxic intraepithelial lymphocytes (IELs), which directly destroy epithelial cells and exacerbate intestinal damage (Abadie & Jabri, 2014). This sequence of events explains how gluten ingestion disrupts the intestinal barrier, ultimately leading to the pathology of CD.

Empirical evidence:
A large body of empirical evidence supports the link between gluten consumption and the onset of CD symptoms. The therapeutic effect of a gluten-free diet (GFD) is well-documented, with studies showing rapid improvement in clinical symptoms and normalization of intestinal morphology upon gluten withdrawal (Fasano et al., 2012; Leonard et al., 2017). Conversely, the reintroduction of gluten into the diet quickly leads to the recurrence of symptoms, providing strong evidence for the causal role of gluten in disease pathogenesis (Sollid & Jabri, 2013).
Studies have consistently demonstrated that gluten-specific T cells are present in the intestinal mucosa of CD patients, and these cells produce pro-inflammatory cytokines upon gluten exposure (Sollid & Jabri, 2013; Di Niro et al., 2012). Additionally, the observation that antibodies against TG2 and gluten peptides are present in nearly all CD patients further substantiates the role of gluten in driving intestinal barrier dysfunction and subsequent autoimmune responses (Leonard et al., 2017).

Uncertainties and inconsistencies:
Symptoms associated with celiac disease are highly variable. Also, not all patients are equally sensitive to gluten exposure. It is at present unclear what causes these differences. There are:
Variability in Gluten Sensitivity Thresholds: The amount of gluten necessary to trigger symptoms and intestinal damage varies significantly among patients. While some individuals react to minute quantities of gluten, others tolerate small amounts without noticeable symptoms. This variability complicates efforts to establish uniform thresholds for gluten exposure in dietary guidelines (Fasano et al., 2012).
Silent and Potential CD: A subset of patients with CD remains asymptomatic or presents with "silent" disease, where characteristic intestinal damage is evident but symptoms are absent. Additionally, individuals with potential CD exhibit positive serology but lack intestinal damage, raising questions about the progression and triggers of disease activation (Tosco et al., 2011).
Overlap with Non-Celiac Gluten Sensitivity (NCGS): The differentiation between CD and NCGS remains challenging due to overlapping symptoms. NCGS patients report gluten-related symptoms without the autoimmune or histological markers of CD, suggesting additional, poorly understood mechanisms (Uhde et al., 2016). Role of Environmental and Genetic Factors: Although HLA-DQ2/DQ8 is a necessary genetic factor, not all carriers develop CD. Environmental factors, such as infections or gut microbiota alterations, are thought to modulate disease onset but remain incompletely characterized (Abadie & Jabri, 2014).

Known modulating factors:
Modulating Factor (MF) | MF Specification | Effect(s) on the KER | Reference(s)
Certain infections | e.g. rotavirus | may exacerbate celiac disease | Abadie & Jabri, 2014
Quantity and frequency of gluten intake | | individuals consuming high amounts of gluten are at increased risk of symptomatic disease and more pronounced intestinal damage | Fasano et al., 2012
IL-15 in the intestinal epithelium | overexpression | exacerbates tissue destruction and modulates the severity of disease progression | Abadie & Jabri, 2014

Response-response relationship:
Gliadin Dose and Immune Response:
Studies have shown a dose-dependent relationship between gluten exposure and immune activation. Even small amounts of gluten (as low as 10-50 mg/day) can induce detectable mucosal damage and T-cell activation in individuals with CD. Higher doses lead to more severe villous atrophy, increased intraepithelial lymphocyte infiltration, and elevated antibody levels (Fasano et al., 2012).
IL-15 Expression and Cytotoxicity:
Increased levels of IL-15 correlate with enhanced cytotoxic activity of intraepithelial lymphocytes (IELs), promoting epithelial cell death and barrier disruption. Animal models and human biopsy data have confirmed that IL-15 overexpression accelerates epithelial destruction in response to gluten exposure (Abadie & Jabri, 2014).

Time scale:
The exact time-scale of the development of celiac disease is unknown as patients are usually only identified when disease symptoms are manifest. Besides, the progression of CD following intestinal barrier disruption varies depending on individual factors:
Acute Response: In gluten challenge studies, symptoms can appear within hours to days of gluten reintroduction. This aligns with the rapid activation of gluten-specific T cells and the early release of pro-inflammatory cytokines.
Histological Changes: Structural changes, such as villous atrophy and crypt hyperplasia, typically develop within weeks of continuous gluten exposure, as observed in longitudinal biopsy studies of gluten reintroduction in CD patients (Tosco et al., 2011).
Recovery Timeline: Following the initiation of a gluten-free diet (GFD), most individuals show significant symptom improvement within weeks. However, full histological recovery of the intestinal mucosa may take months to years, especially in adults (Fasano et al., 2012).

Feedback loops:
Not known

Taxonomic applicability:
Celiac disease is a human-specific condition linked to HLA-DQ2/DQ8, so most studies have been conducted in humans

References:
- Abadie V, Jabri B. IL-15: a central regulator of celiac disease immunopathology. Immunol Rev. 2014 Jul;260(1):221-34.
- Di Niro R, Mesin L, Zheng NY, et al. High abundance of plasma cells secreting transglutaminase 2-specific IgA autoantibodies with limited somatic hypermutation in celiac disease intestinal lesions. Nat Med. 2012 Mar;18(3):441-5.
- Fasano A, Catassi C. Clinical practice. Celiac disease. N Engl J Med. 2012 Dec 20;367(25):2419-26.
- Jabri B, Sollid LM. Tissue-mediated control of immunopathology in coeliac disease. Nat Rev Immunol. 2009 Dec;9(12):858-70.
- Leonard MM, Sapone A, Catassi C, Fasano A. Celiac Disease and Nonceliac Gluten Sensitivity: A Review. JAMA. 2017 Aug 15;318(7):647-656.
- McNab F, Mayer-Barber K, Sher A, et al. Type I interferons in infectious disease. Nat Rev Immunol. 2015 Feb;15(2):87-103.
- Schumann M, Kamel S, Pahlitzsch ML, et al. Defective tight junctions in refractory celiac disease. Ann N Y Acad Sci. 2012 Jul;1258:43-51.
- Sollid LM, Jabri B. Triggers and drivers of autoimmunity: lessons from coeliac disease. Nat Rev Immunol. 2013 Apr;13(4):294-302.
- Tosco A, Salvati VM, Auricchio R, et al. Natural history of potential celiac disease in children. Clin Gastroenterol Hepatol. 2011 Apr;9(4):320-5.
- Uhde M, Ajamian M, Caio G, et al. Intestinal cell damage and systemic immune activation in individuals reporting sensitivity to wheat in the absence of coeliac disease. Gut. 2016 Dec;65(12):1930-1937.